MNXR160480: Transport of 1-Myristoylglycerophosphoethanolamine (C14:0 Pe)

Reaction: 1-tetradecanoyl-sn-glycero-3-phosphoethanolamine [side 1] + H(+) [side 2] + ADP [side 2] + phosphate [side 2] = 1-tetradecanoyl-sn-glycero-3-phosphoethanolamine [side 2] + ATP [side 2] + H2O [side 2]
Mass and charge balanced. Transport between compartments.
Compounds:
- 1-tetradecanoyl-sn-glycero-3-phosphoethanolamine (MNXM1369092; chebi:84299), C19H40NO7P, charge 0, SMILES CCCCCCCCCCCCCC(=O)OC[C@@H](O)COP(=O)([O-])OCC[NH3+]
- H(+) (MNXM1; mnx:PROTON), H, charge 1, SMILES [H+]
- ADP (MNXM40333; chebi:456216), C10H12N5O10P2, charge -3, SMILES NC1=NC=NC2=C1N=CN2[C@@H]1O[C@H](COP(=O)([O-])OP(=O)([O-])[O-])[C@@H](O)[C@H]1O
- phosphate (MNXM9; chebi:43474), HO4P, charge -2, SMILES [H]OP(=O)([O-])[O-]
- ATP (MNXM3; chebi:30616), C10H12N5O13P3, charge -4, SMILES NC1=NC=NC2=C1N=CN2[C@@H]1O[C@H](COP(=O)([O-])OP(=O)([O-])OP(=O)([O-])[O-])[C@@H](O)[C@H]1O
- H2O (WATER; mnx:WATER), H2O, charge 0, SMILES [H]O[H]

The same reaction in each source database:
- BiGG PE14_HSABCt (Transport of 1-Myristoylglycerophosphoethanolamine (C14:0 Pe)): ADP C10H12N5O10P2 [cytosol] + H+ [cytosol] + Phosphate [cytosol] + 1-Myristoylglycerophosphoethanolamine (C14:0 Pe) [extracellular] = ATP C10H12N5O13P3 [cytosol] + H2O H2O [cytosol] + 1-Myristoylglycerophosphoethanolamine (C14:0 Pe) [cytosol]
- VMH PE14_HSABCt: Water [cytosol] + ATP [cytosol] + 1-Myristoylglycerophosphoethanolamine (C14:0 Pe) [cytosol] => h [cytosol] + ADP [cytosol] + hydrogenphosphate [cytosol] + 1-Myristoylglycerophosphoethanolamine (C14:0 Pe) [extracellular]
